Reaction catalysed:
- a (2S)-2-hydroxycarboxylate + NAD(+) = a 2-oxocarboxylate + NADH + H(+)
- a (2S)-2-hydroxycarboxylate + NADP(+) = a 2-oxocarboxylate + NADPH + H(+)
Rhea reactions: a (2S)-2-hydroxycarboxylate + NAD(+) = a 2-oxocarboxylate + NADH + H(+) (RHEA:34555); a (2S)-2-hydroxycarboxylate + NADP(+) = a 2-oxocarboxylate + NADPH + H(+) (RHEA:42768)

Swiss-Prot proteins (1 in 1 organisms):
- Methanocaldococcus jannaschii (strain ATCC 43067 / DSM 2661 / JAL-1 / JCM 10045 / NBRC 100440) (Methanococcus jannaschii): mdh (Q60176)

This is EC 1.1.1.375, L-2-hydroxycarboxylate dehydrogenase [NAD(P)(+)].
Other names: lactate/malate dehydrogenase
Class: Oxidoreductases (EC 1.-.-.-) > Acting on the CH-OH group of donors (EC 1.1.-.-) > With NAD(+) or NADP(+) as acceptor (EC 1.1.1.-)
Comments:
- The enzyme from the archaeon Methanocaldococcus jannaschii catalyzes the reversible oxidation of (2R)-3-sulfolactate and (S)-malate to 3-sulfopyruvate and oxaloacetate, respectively (note that (2R)-3-sulfolactate has the same stereochemical configuration as (2S)-2-hydroxycarboxylates).
- The enzyme can use both NADH and NADPH, although activity is higher with NADPH.
- The oxidation of (2R)-3-sulfolactate was observed only in the presence of NADP(+).
- The same organism also possesses an NAD(+)-specific enzyme with similar activity, cf. EC 1.1.1.337.
